Olmesartan medoxomil and azelnidipine
KEGG drug D09594
Also called: Rezaltas (TN)

[Properties]
* Component: Olmesartan medoxomil, Azelnidipine

[Efficacy]
* Antihypertensive

[Metabolism]
* Enzyme: CYP3A4

[Class]
* Cardiovascular agent
* DG01925  Renin-angiotensin system inhibitor
* DG03231  Antihypertensive
* Metabolizing enzyme substrate
* DG01633  CYP3A/CYP3A4 substrate
* DG02913  CYP3A4 substrate

[Classification]
* Therapeutic category of drugs in Japan > 2  Agents affecting individual organs > 21  Cardiovascular agents > 214  Antihypertensives > 2149  Others
* Drug groups > Cardiovascular agent > DG01925  Renin-angiotensin system inhibitor
* Drug groups > Cardiovascular agent > DG03231  Antihypertensive
* Drug groups > Metabolizing enzyme substrate > DG01633  CYP3A/CYP3A4 substrate > DG02913  CYP3A4 substrate
* Drug metabolizing enzymes and transporters [br08309.html] > Drug metabolizing enzymes

[Comment]
* Azelnidipine is primarily metabolized by CYP3A4.
* Therapeutic category: 2149
* Product: D09594<JP>

[Cross-references]
* PubChem: 124490334
